HtrA serine peptidase 1
Class: enzyme
Family: S1: Chymotrypsin
Genes: human HTRA1; mouse Htra1; rat Htra1

Ligands:
galegenimab (antibody, inhibition; pKd 9.2; human)